Dihydroconiferyl alcohol (cpd07334) in ModelSEED biochemistry

formula C10H14O3, charge 0, mass 182.0; SMILES COc1cc(CCCO)ccc1O; InChIKey MWOMNLDJNQWJMK-UHFFFAOYSA-N

Synonyms: 4-Hydroxy-3-methoxy-benzenepropanol

KEGG C10448; MetaCyc CPD-94

Formed in:
- NADPH + H+ + dihydroconiferyl aldehyde <=> NADP + Dihydroconiferyl alcohol (rxn21075)
Consumed in:
- Dihydroconiferyl alcohol + UDP-GLUCOSE => UDP + H+ + dihydroconiferyl alcohol glucoside (rxn25629, EC 2.4.1.-)
- UDP-glucose + Dihydroconiferyl alcohol => UDP + H+ + dihydroconiferyl alcohol glucoside (rxn25630, EC 2.4.1.-)